Relations of Homo sapiens LSM4 in Comparative Toxicogenomics Database, through Pathway Commons
Pathway Commons computed the links between genes from records about chemicals. Many just mean that two genes share a chemical or a treatment in the cited papers.

LSM4 has its expression controlled by FGF2 [PMID 37664457].
LSM4 has its state changed by AQP7 [PMID 11972053, 32406909]; AQP9 [PMID 11972053, 19341753, 32406909]; AS3MT [PMID 28537708, 32406909]; CTSL [PMID 23968587, 32406909]; GSTO1 [PMID 16930657, 32406909]; PNP [PMID 12928150, 19248796, 32406909]; SLCO1B1 [PMID 16479312, 32406909].
LSM4 is affected by 2-palmitoylglycerol [PMID 37199045]; Arsenic [PMID 25304211]; Bisphenol B [PMID 34186270]; Resveratrol [PMID 25436977]; aflatoxin B1 [PMID 30157460]; arsenite(3-) [PMID 32406909]; benzo[a]pyrene [PMID 30157460]; bisphenol A [PMID 25181051, 30903817, 31675489, 37567409]; bisphenol F [PMID 34186270]; bortezomib [PMID 20977926]; cobalt dichloride [PMID 19376846]; copper(II) sulfate [PMID 19549813]; coumestrol [PMID 19167446]; cyclosporin A [PMID 25562108]; diazinon [PMID 22964155]; doxorubicin [PMID 29803840]; ivermectin [PMID 32959892]; phenobarbital [PMID 19159669]; quercetin [PMID 21632981]; ribonucleotide; sodium arsenite [PMID 29361514, 34032870]; temozolomide [PMID 31758290]; tert-butyl hydroperoxide [PMID 15336504]; tunicamycin [PMID 22378314]; valproic acid [PMID 25979313].
LSM4 is affected by vorinostat [PMID 27188386].
LSM4 is in a complex with G3BP1.